MNXR120814: reaction in the MetaNetX namespace

Reaction: GDP (MNXM1103285) + O-methyl-4-O-[alpha-L-fucopyranosyl-(1->3)-alpha-L-rhamnopyranosyl-(1->3)-2-O-methyl-alpha-L-rhamnopyranosyl]-hydroxybenzoate (MNXM165032) + H(+) (MNXM1) = GDP-beta-L-fucose (MNXM1364176) + O-methyl-4-O-[alpha-L-rhamnopyranosyl-(1->3)-2-O-methyl-alpha-L-rhamnopyranosyl]-hydroxybenzoate (MNXM165033)
Mass and charge balanced.
Compounds:
- GDP (MNXM1103285; chebi:58189), C10H12N5O11P2, charge -3, SMILES NC1=NC2=C(N=CN2[C@@H]2O[C@H](COP(=O)([O-])OP(=O)([O-])[O-])[C@@H](O)[C@H]2O)C(=O)N1
- O-methyl-4-O-[alpha-L-fucopyranosyl-(1->3)-alpha-L-rhamnopyranosyl-(1->3)-2-O-methyl-alpha-L-rhamnopyranosyl]-hydroxybenzoate (MNXM165032; metacycM:CPD-18687), C27H40O15, charge 0, SMILES COC(=O)C1=CC=C(O[C@@H]2O[C@@H](C)[C@H](O)[C@@H](O[C@@H]3O[C@@H](C)[C@H](O)[C@@H](O[C@@H]4O[C@@H](C)[C@@H](O)[C@@H](O)[C@@H]4O)[C@H]3O)[C@H]2OC)C=C1
- H(+) (MNXM1; mnx:PROTON), H, charge 1, SMILES [H+]
- GDP-beta-L-fucose (MNXM1364176; chebi:57273), C16H23N5O15P2, charge -2, SMILES C[C@@H]1O[C@H](OP(=O)([O-])OP(=O)([O-])OC[C@H]2O[C@@H](N3C=NC4=C3N=C(N)NC4=O)[C@H](O)[C@@H]2O)[C@@H](O)[C@H](O)[C@@H]1O
- O-methyl-4-O-[alpha-L-rhamnopyranosyl-(1->3)-2-O-methyl-alpha-L-rhamnopyranosyl]-hydroxybenzoate (MNXM165033; metacycM:CPD-18688), C21H30O11, charge 0, SMILES COC(=O)C1=CC=C(O[C@@H]2O[C@@H](C)[C@H](O)[C@@H](O[C@@H]3O[C@@H](C)[C@H](O)[C@@H](O)[C@H]3O)[C@H]2OC)C=C1
EC numbers: 2.4.1.M5

The same reaction in each source database:
- MetaCyc RXN-17286: GDP-beta-L-fucose + O-methyl-4-O-[alpha-L-rhamnopyranosyl-(1->3)-2-O-methyl-alpha-L-rhamnopyranosyl]-hydroxybenzoate => O-methyl-4-O-[alpha-L-fucopyranosyl-(1->3)-alpha-L-rhamnopyranosyl-(1->3)-2-O-methyl-alpha-L-rhamnopyranosyl]-hydroxybenzoate + GDP + H+
- ModelSEED rxn44258: GDP-beta-L-fucose + O-methyl-4-O-[alpha-L-rhamnopyranosyl-(1->3)-2-O-methyl-alpha-L-rhamnopyranosyl]-hydroxybenzoate = GDP + O-methyl-4-O-[alpha-L-fucopyranosyl-(1->3)-alpha-L-rhamnopyranosyl-(1->3)-2-O-methyl-alpha-L-rhamnopyranosyl]-hydroxybenzoate
